MNXR190788: CDP-digeranyl-sn-glycero-myo-inositol 3-phosphatidyltransferase (3' hydroxy)

Reaction: CMP + 2-O-(3'hydroxy)geranyl-3-O-geranyl-sn-glycero-1-phospho-myo-inositol = myo-inositol + CDP-2-O-(3'-hydroxy)geranyl-3-O-geranyl-sn-glycerol
Not balanced or not checked.
Compounds:
- CMP (MNXM1103302; chebi:60377), C9H12N3O8P, charge -2, SMILES NC1=NC(=O)N([C@@H]2O[C@H](COP(=O)([O-])[O-])[C@@H](O)[C@H]2O)C=C1
- 2-O-(3'hydroxy)geranyl-3-O-geranyl-sn-glycero-1-phospho-myo-inositol (MNXM6751; biggM:3hdggpi)
- myo-inositol (MNXM1105941; chebi:17268), C6H12O6, charge 0, SMILES O[C@H]1[C@H](O)[C@@H](O)[C@H](O)[C@@H](O)[C@H]1O
- CDP-2-O-(3'-hydroxy)geranyl-3-O-geranyl-sn-glycerol (MNXM91139; biggM:3hcdgggp)

The same reaction in each source database:
- BiGG CDGGIPT2: CMP C9H12N3O8P + H+ + 2-O-(3'hydroxy)geranyl-3-O-geranyl-sn-glycero-1-phospho-myo-inositol = Myo-Inositol + CDP-2-O-(3'-hydroxy)geranyl-3-O-geranyl-sn-glycerol
- ModelSEED rxn10461 (CDP-digeranyl-sn-glycero-myo-inositol 3-phosphatidyltransferase (3' hydroxy); CDGGIPT2): L-Inositol + CDP-2-O-(3'-hydroxy)geranyl-3-O-geranyl-sn-glycerol = CMP + H+ + 2-O-(3'hydroxy)geranyl-3-O-geranyl-sn-glycero-1-phospho-myo-inositol
